ERBB2-ERBB3 receptor signaling pathway involved in myelination 1 (Mouse)
GO-CAM causal activity model. Organism: Mus musculus.
Sourced from: gomodel:R-HSA-1227986, gomodel:R-HSA-1963640, gomodel:R-HSA-5673001
Gene products: Erbb2, Erbb3, Grb2, Hras, Map2k1, Map2k2, Mapk1, Mapk3, Nrg1, Raf1, Sos1

Activities:
1. receptor ligand activity, enabled by Nrg1 [mutant phenotype, sequence orthology: PMID 11173924, PMID 18760695]
   occurs in: extracellular region [PMID 21220101]
   part of: ERBB2-ERBB3 signaling pathway (part of Schwann cell development (part of myelination)) [PMID 18760695, PMID 21220101, PMID 30535360, PMID 7477375]
   directly positively regulates (+) step 2 (Erbb3 neuregulin receptor activity) [sequence orthology: PMID 11173924]
2. neuregulin receptor activity, enabled by Erbb3 [mutant phenotype, sequence orthology: PMID 11173924, PMID 18760695]
   occurs in: plasma membrane [PMID 8702723]
   part of: ERBB2-ERBB3 signaling pathway (part of Schwann cell development (part of myelination)) [PMID  9338783, PMID 18760695]
   directly positively regulates (+) step 3 (Erbb2 protein tyrosine kinase activity) [sequence orthology: PMID 11173924]
3. protein tyrosine kinase activity, enabled by Erbb2 [sequence orthology: PMID 11173924]
   occurs in: plasma membrane [PMID 8702723]
   part of: ERBB2-ERBB3 signaling pathway (part of Schwann cell development (part of myelination)) [PMID 10399934, PMID 10704452]
   directly positively regulates (+) step 4 (Grb2 transmembrane receptor protein tyrosine kinase adaptor activity) [sequence orthology: PMID 11173924]
4. transmembrane receptor protein tyrosine kinase adaptor activity, enabled by Grb2 [sequence orthology: PMID 11173924]
   occurs in: cell cortex [PMID 17881575]
   part of: ERBB2-ERBB3 signaling pathway (part of Schwann cell development (part of myelination)) [PMID 11173924]
   directly positively regulates (+) step 5 (Sos1 guanyl-nucleotide exchange factor activity) [sequence orthology: PMID 11173924]
5. guanyl-nucleotide exchange factor activity, enabled by Sos1 [mutant phenotype: PMID 24222714]
   occurs in: cell cortex
   part of: Ras protein signal transduction (part of ERBB2-ERBB3 signaling pathway (part of Schwann cell development (part of myelination))) [PMID 11173924]
   directly positively regulates (+) step 6 (Hras protein-membrane adaptor activity) [sequence orthology: PMID 11173924]
6. protein-membrane adaptor activity, enabled by Hras [sequence orthology: PMID 33331896]
   occurs in: plasma membrane [PMID 19878719]
   part of: Ras protein signal transduction (part of ERBB2-ERBB3 signaling pathway (part of Schwann cell development (part of myelination))) [PMID 33331896]
   directly positively regulates (+) step 7 (Raf1 protein serine/threonine kinase activity) [sequence orthology: PMID 33331896]
7. protein serine/threonine kinase activity, enabled by Raf1 [sequence orthology: PMID 33331896]
   occurs in: cytosol
   part of: MAPK cascade (part of ERBB2-ERBB3 signaling pathway (part of Schwann cell development (part of myelination))) [PMID 33331896]
   directly positively regulates (+) step 9 (Map2k1 protein serine/threonine kinase activity) [sequence orthology: PMID 33331896]; step 8 (Map2k2 protein serine/threonine kinase activity) [sequence orthology: PMID 33331896]
8. protein serine/threonine kinase activity, enabled by Map2k2 [sequence orthology: PMID 33331896]
   occurs in: cytosol
   part of: MAPK cascade (part of ERBB2-ERBB3 signaling pathway (part of Schwann cell development (part of myelination))) [PMID 21220101]
   directly positively regulates (+) step 11 (Mapk3 protein serine/threonine kinase activity) [sequence orthology: PMID 33331896]; step 10 (Mapk1 protein serine/threonine kinase activity) [sequence orthology: PMID 33331896]
9. protein serine/threonine kinase activity, enabled by Map2k1 [direct assay, sequence orthology: PMID 23283332, PMID 24493648, PMID 33331896]
   occurs in: cytosol
   part of: MAPK cascade (part of ERBB2-ERBB3 signaling pathway (part of Schwann cell development (part of myelination))) [PMID 21220101, PMID 24493648]
   directly positively regulates (+) step 11 (Mapk3 protein serine/threonine kinase activity) [direct assay, sequence orthology: PMID 23283332, PMID 33331896]; step 10 (Mapk1 protein serine/threonine kinase activity) [direct assay, sequence orthology: PMID 23283332, PMID 33331896]
10. protein serine/threonine kinase activity, enabled by Mapk1 [sequence orthology: PMID 33331896]
   occurs in: cytosol [PMID 22451653]
   part of: MAPK cascade (part of ERBB2-ERBB3 signaling pathway (part of Schwann cell development (part of myelination))) [PMID 21220101]
11. protein serine/threonine kinase activity, enabled by Mapk3 [sequence orthology: PMID 33331896]
   occurs in: cytosol [PMID 19565474]
   part of: MAPK cascade (part of ERBB2-ERBB3 signaling pathway (part of Schwann cell development (part of myelination))) [PMID 21220101]